L-tryptophan biosynthesis in Streptococcus pneumoniae serotype 2 (strain D39 / NCTC 7466)

Class: Amino-acid biosynthesis

Sub-pathway: L-tryptophan from chorismate
Step 2 of 5: Anthranilate phosphoribosyltransferase, gene trpD (SPD_1600), UniProt Q04IY6, EC 2.4.2.18
  N-(5-phospho-beta-D-ribosyl)anthranilate + diphosphate = 5-phospho-alpha-D-ribose 1-diphosphate + anthranilate [RHEA:11768]
  Cofactors: Mg(2+)
  Function: Catalyzes the transfer of the phosphoribosyl group of 5-phosphorylribose-1-pyrophosphate (PRPP) to anthranilate to yield N-(5'-phosphoribosyl)-anthranilate (PRA).
  Evidence for the pathway: by sequence model
Step 3 of 5: N-(5'-phosphoribosyl)anthranilate isomerase, gene trpF (SPD_1598), UniProt Q04IY8, EC 5.3.1.24
  N-(5-phospho-beta-D-ribosyl)anthranilate = 1-(2-carboxyphenylamino)-1-deoxy-D-ribulose 5-phosphate [RHEA:21540]
  Evidence for the pathway: by sequence model
Step 4 of 5: Indole-3-glycerol phosphate synthase, gene trpC (SPD_1599), UniProt Q04IY7, EC 4.1.1.48
  1-(2-carboxyphenylamino)-1-deoxy-D-ribulose 5-phosphate + H(+) = (1S,2R)-1-C-(indol-3-yl)glycerol 3-phosphate + CO2 + H2O [RHEA:23476]
  Evidence for the pathway: by sequence model
Step 5 of 5: Tryptophan synthase alpha chain, gene trpA (SPD_1596), UniProt Q04IZ0, EC 4.2.1.20
  (1S,2R)-1-C-(indol-3-yl)glycerol 3-phosphate + L-serine = D-glyceraldehyde 3-phosphate + L-tryptophan + H2O [RHEA:10532]
  Evidence for the pathway: by sequence model
Step 5 of 5: Tryptophan synthase beta chain, gene trpB (SPD_1597), UniProt Q04IY9, EC 4.2.1.20
  (1S,2R)-1-C-(indol-3-yl)glycerol 3-phosphate + L-serine = D-glyceraldehyde 3-phosphate + L-tryptophan + H2O [RHEA:10532]
  Cofactors: pyridoxal 5'-phosphate
  Function: The beta subunit is responsible for the synthesis of L-tryptophan from indole and L-serine.
  Evidence for the pathway: by sequence model
